A biosynthetic gene cluster
Organism: Nocardia sp. ATCC 202099 (NCBI taxon 930400)
Biosynthetic class: ribosomal, RiPP (RiPP type Thiopeptide)
Locus: GU564398.1
Annotation: completeness unknown, quality questionable.

Genes, in cluster order
noc-11 (ADR01054.1; 445 aa, - strand): Noc-11. predicted role: biosynthetic, additional; domain order PKS_Docking_Nterm - PKS_KS(Modular-KS)
noc-10 (ADR01055.1; 677 aa, - strand): Noc-10. predicted role: regulatory
noc-9 (ADR01056.1; 367 aa, - strand): Noc-9. predicted role: biosynthetic, additional; domain order FkbH
noc-8 (ADR01057.1; 362 aa, - strand): Noc-8. predicted role: biosynthetic, additional; domains Acyl-CoA_dh_N, Acyl-CoA_dh_M, Acyl-CoA_dh_1
noc-7 (ADR01058.1; 87 aa, - strand): Noc-7. predicted role: biosynthetic, additional; domain order PP-binding
noc-6 (ADR01059.1; 222 aa, - strand): Noc-6. predicted role: biosynthetic, additional; domains Methyltransf_3, PCMT
noc-5 (ADR01060.1; 275 aa, - strand): Noc-5. predicted role: biosynthetic, additional
noc-4 (ADR01061.1; 117 aa, - strand): Noc-4
noc-3 (ADR01062.1; 147 aa, + strand): Noc-3
noc-2 (ADR01063.1; 378 aa, + strand): Noc-2
noc-1 (ADR01064.1; 139 aa, + strand): Noc-1
nocP (ADR01065.1; 299 aa, - strand): NocP. predicted role: regulatory
nocS1 (ADR01066.1; 392 aa, - strand): NocS1. predicted role: biosynthetic, additional; domains MGT
nocB (ADR01067.1; 402 aa, - strand): NocB. predicted role: biosynthetic, additional; domains p450
nocQ (ADR01068.1; 207 aa, - strand): NocQ. predicted role: biosynthetic, additional
nocA (ADR01069.1; 151 aa, - strand): NocA. predicted role: biosynthetic; domains thio_amide
nocS2 (ADR01070.1; 237 aa, - strand): NocS2. predicted role: biosynthetic, additional
nocS3 (ADR01071.1; 414 aa, - strand): NocS3
nocS4 (ADR01072.1; 328 aa, - strand): NocS4. predicted role: biosynthetic, additional
nocS5 (ADR01073.1; 476 aa, - strand): NocS5
nocS6 (ADR01074.1; 378 aa, - strand): NocS6. predicted role: biosynthetic, additional; domains DegT_DnrJ_EryC1
nocT (ADR01075.1; 370 aa, - strand): NocT. predicted role: biosynthetic, additional
nocU (ADR01076.1; 412 aa, - strand): NocU. predicted role: biosynthetic, additional; domains p450
nocR (ADR01077.1; 174 aa, - strand): NocR
nocV (ADR01078.1; 380 aa, - strand): NocV. predicted role: biosynthetic, additional
nocC (ADR01079.1; 426 aa, - strand): NocC. predicted role: biosynthetic, additional; domains p450
nocD (ADR01080.1; 330 aa, - strand): NocD. predicted role: biosynthetic; domains Lant_dehydr_C
nocE (ADR01081.1; 852 aa, - strand): NocE. predicted role: biosynthetic; domains Lant_dehydr_N
nocF (ADR01082.1; 479 aa, - strand): NocF. predicted role: biosynthetic; domains PF00881
nocG (ADR01083.1; 631 aa, - strand): NocG. predicted role: biosynthetic; domains YcaO, TIGR03604
nocH (ADR01084.1; 593 aa, - strand): NocH. predicted role: biosynthetic, additional; domains Thiopeptide_F_RRE, Heterocycloanthracin_C_RRE
nocI (ADR01085.1; 410 aa, - strand): NocI. predicted role: biosynthetic, additional; domain order AMP-binding
nocK (ADR01086.1; 295 aa, - strand): NocK. predicted role: biosynthetic, additional; domains PF00561, Abhydrolase_6
nocL (ADR01087.1; 378 aa, - strand): NocL. predicted role: biosynthetic; domains PF06968
nocM (ADR01088.1; 49 aa, + strand): NocM. predicted role: biosynthetic; domains thiostrepton
nocN (ADR01089.1; 420 aa, + strand): NocN. predicted role: biosynthetic; domains PF04055
nocO (ADR01090.1; 313 aa, + strand): NocO. predicted role: biosynthetic; domains Lant_dehydr_C
noc1 (ADR01091.1; 129 aa, - strand): Noc1
noc2 (ADR01092.1; 153 aa, - strand): Noc2
noc3 (ADR01093.1; 141 aa, - strand): Noc3
noc4 (ADR01094.1; 202 aa, + strand): Noc4
noc5 (ADR01095.1; 176 aa, + strand): Noc5
noc6 (ADR01096.1; 261 aa, + strand): Noc6. predicted role: biosynthetic, additional; domains PCMT
noc7 (ADR01097.1; 169 aa, + strand): Noc7

References: PMID 20473441

This cluster makes nocathiacin (MIBiG BGC0000609).

Compounds
nocathiacin: C63H61F3N14O20S5, 1550.2742 Da; SMILES C[C@H]1[C@H]([C@@](C[C@@H](O1)O[C@H]2[C@@H]3[C@H]4C5=NC(=CS5)C(=O)N[C@@H](COC(=O)C6=C(CO3)C7=C(COC2=O)C=CC=C7N6O)C8=NC(=CS8)C9=N/C(=C/1\NC(=CS1)C(=O)NC(=C)C(=O)N)/C(=O)C=C9C1=NC(=CS1)C(=O)N[C@H](C(=O)N/C(=C(\C)/OC)/C1=NC(=CS1)C(=O)N4)[C@@H](C)O)(C)O)N(C)C.C(=O)(C(F)(F)F)O; database ids pubchem:54737477